lipoate biosynthesis and incorporation V (mammals)

Organisms with evidence: Saccharomyces cerevisiae, Listeria monocytogenes, Bacillus subtilis
Source: MetaCyc
The source copy stores no step order; order and directions below are inferred from shared metabolites.

Identifier: PWY0-501-1
Pathway class: Lipoate Biosynthesis and Salvage
Expected taxonomic range: Mammalia

Reaction steps:
1. 2 S-adenosyl-L-methionine + a [glycine-cleavage complex H protein] N6-octanoyl-L-lysine + 2 sulfurated [sulfur carrier] + 2 reduced [2Fe-2S] ferredoxin => a [glycine-cleavage complex H protein] N6-lipoyl-L-lysine + 2 L-methionine + 2 5'-deoxyadenosine + 2 unsulfurated [sulfur carrier] + 2 oxidized [2Fe-2S] ferredoxin (EC 2.8.1.8; RXN-14950)
   enzyme: lipoyl synthase [Saccharomyces cerevisiae], encoded by LIP5 (YOR196C)
   follows step 3
2. a [glycine-cleavage complex H protein] N6-lipoyl-L-lysine + a [lipoyl-carrier protein]-L-lysine <=> a [lipoyl-carrier protein]-N6-lipoyl-L-lysine + [glycine cleavage system lipoyl-carrier protein]-L-lysine (EC 2.3.1.200; RXN-13032)
   enzyme: lipoyl-[GcvH]:protein N-lipoyltamidoransferase [Listeria monocytogenes], encoded by lipL (lmo2566)
3. an octanoyl-[acp] + [glycine cleavage system lipoyl-carrier protein]-L-lysine => a [glycine-cleavage complex H protein] N6-octanoyl-L-lysine + a soluble [acyl-carrier protein] + H+ (EC 2.3.1.181; RXN-13037)
   enzyme: octanoyl transferase [Saccharomyces cerevisiae], encoded by LIP2 (YLR239C)
   enzyme: octanoyl transferase [Bacillus subtilis], encoded by lipM (BSU24530)

Genes (4): LIP5, lipL, LIP2, lipM
